An enzyme class
Reactions measured:
- Acetyl-CoA + N-Hydroxyarylamine <-> Coenzyme A + N-Acetoxyarylamine
- Acetyl-CoA + Aniline <-> Coenzyme A + N-Acetylarylamine
- Acetyl-CoA + o-Anisidine <-> Coenzyme A + N-Acetyl-2-methoxyaniline
- Acetyl-CoA + p-Anisidine <-> Coenzyme A + N-Acetyl-4-methoxyaniline
- Acetyl-CoA + Anthranilate <-> Coenzyme A + N-Acetylanthranilate
- Acetyl-CoA + 4-Aminobenzoate <-> Coenzyme A + N-Acetyl-4-aminobenzoate
- Acetyl-CoA + 2-Aminophenol <-> Coenzyme A + N-Acetyl-2-aminophenol
- Acetyl-CoA + m-Aminophenol <-> Coenzyme A + N-Acetyl-3-aminophenol
- Acetyl-CoA + 4-Hydroxyaniline <-> Coenzyme A + N-Acetyl-4-hydroxyaniline
- Acetyl-CoA + p-Toluidine <-> Coenzyme A + N-Acetyl-p-toluidine
- Acetyl-CoA + p-Phenetidine <-> Coenzyme A + N-Acetyl-p-phenetidine
- Acetyl-CoA + Isoniazid <-> Coenzyme A + N-Acetylisoniazid
- Acetyl-CoA + 2-Hydroxyamino-6-methyldipyrido(1,2-a-3',2'-d)imidazole <-> Coenzyme A + 2-Acetoxyamino-6-methyldipyrido(1,2-a-3',2'-d)imidazole

EC 2.3.1.118, N-hydroxyarylamine O-acetyltransferase (SABIO-RK enzyme)
Other names: acetyl-CoA:N-hydroxyarylamine O-acetyltransferase; arylhydroxamate N,O-acetyltransferase; arylamine N-acetyltransferase; N-hydroxy-2-aminofluorene-O-acetyltransferase
Class: Transferases > Acyltransferases > Acyltransferases